(R)-pantothenate biosynthesis in Rippkaea orientalis (strain PCC 8801 / RF-1) (Cyanothece sp. (strain PCC 8801))

Class: Cofactor biosynthesis

Sub-pathway: (R)-pantoate from 3-methyl-2-oxobutanoate
Step 1 of 2: 3-methyl-2-oxobutanoate hydroxymethyltransferase, gene panB (PCC8801_4370), UniProt B7JVF9, EC 2.1.2.11
  (6R)-5,10-methylene-5,6,7,8-tetrahydrofolate + 3-methyl-2-oxobutanoate + H2O = 2-dehydropantoate + (6S)-5,6,7,8-tetrahydrofolate [RHEA:11824]
  Cofactors: Mg(2+)
  Location: Cytoplasm
  Evidence for the pathway: by sequence model

Sub-pathway: beta-alanine from L-aspartate
Step 1 of 1: Aspartate 1-decarboxylase, gene panD (PCC8801_1838), UniProt B7JX32, EC 4.1.1.11
  L-aspartate + H(+) = beta-alanine + CO2 [RHEA:19497]
  Cofactors: pyruvate
  Location: Cytoplasm
  Function: Catalyzes the pyruvoyl-dependent decarboxylation of aspartate to produce beta-alanine.
  Evidence for the pathway: by sequence model
